Organism: Arabidopsis thaliana
Assembly: Heterotetramer

Components:
jasmonates (CHEBI:24937), 1 copy
zinc(2+) (CHEBI:29105), 3 copies
COI1 (Coronatine-insensitive protein 1, UniProt O04197), 1 copy
ASK21 (SKP1-like protein 21, UniProt Q8LF97), 1 copy
RBX1A (RING-box protein 1a, UniProt Q940X7), 1 copy
CUL2 (Cullin-2, UniProt Q9SRZ0), 1 copy

EC: 2.3.2.27
Evidence: biological system reconstruction evidence based on inference from background scientific knowledge used in manual assertion (ECO:0005547)
References: PMID 21554755, PMID 20927106

Complex: SCF(COI1) ubiquitin ligase complex, variant CUL2-RBX1A-ASK21
Complex Portal accession: CPX-1491
Also called: Cullin-RING ubiquitin Ligase 1 complex; Cullin-Really Interesting New Gene E3 Ligase 1; Cullin-RING E3 ubiquitin ligase 1; SCF-COI1 ubiquitin-ligase complex; CRL1 complex; Cullin-RING Ligase 1 complex

SCF(COI1) is a member of the SCF (Skp1-Cullin-F-box) E3 ubiquitin ligase family, which catalyse the last step of ubiquitination cascade, promoting transfer of ubiquitin from an E2 enzyme to form a covalent bond with a substrate lysine. It perceives jasmonate signal and degrades Jasmonate ZIM Domain (JAZ) proteins, which repress the transcription factor MYC2 (Q39204) that binds to cis-acting elements of jasmonate response genes.

Properties: CUL2 is rigid and elongated and functions as a scaffold in the complex. ASK21 binds to the N-terminal Cullin repeat region 1 of CUL2 (CR1) and acts as an adapter recruiting the F-box protein COI1 which binds jasmonate and the substrate JAZ proteins. RBX1A binds to the C-terminal cullin-homology domain of CUL2 (CH) and recruits the E2 enzyme. N-terminal tri-helical F-box motif of COI1 binds to ASK21 via its C-terminal horseshoe-shaped solenoid domain formed by 18 tandem leucine-rich repeats (LRR). The top surface of the COI1 LRR domain has three long intra-repeat loops (loop-2, loop-12 and loop-14) that are involved in hormone and polypeptide substrate binding. The short Glu200-Val220 sequence of JAZ family protein TIFY10A (Q9LMA8) functions as the JAZ1 degron. Inositol pentakisphosphate functions as a cofactor of COI1 and potentiates jasmonate perception by the complex.

Gene Ontology: jasmonic acid mediated signaling pathway (GO:0009867); response to jasmonic acid (GO:0009753); SCF ubiquitin ligase complex (GO:0019005)